Experimental and in Silico Analyses of Glycolytic Flux Control in Bloodstream Form Trypanosoma brucei (CellML model, repository Biosimulant/models)

Publication: PMID 15955817

This CellML model runs in PCenv, COR and OpenCell and the units are consistent throughout. It is unclear at this stage at to whether it recreates the published results. It was adapted from the Biomodels Database with the help of Lukas Endler (available: http://www.ebi.ac.uk/biomodels-main/BIOMD0000000211).
ABSTRACT: A mathematical model of glycolysis in bloodstream form Trypanosoma brucei was developed previously on the basis of all available enzyme kinetic data (Bakker, B. M., Michels, P. A. M., Opperdoes, F. R., and Westerhoff, H. V. (1997) J. Biol. Chem. 272, 3207-3215). The model predicted correctly the fluxes and cellular metabolite concentrations as measured in non-growing trypanosomes and the major contribution to the flux control exerted by the plasma membrane glucose transporter. Surprisingly, a large overcapacity was predicted for hexokinase (HXK), phosphofructokinase (PFK), and pyruvate kinase (PYK). Here, we present our further analysis of the control of glycolytic flux in bloodstream form T. brucei. First, the model was optimized and extended with recent information about the kinetics of enzymes and their activities as measured in lysates of in vitro cultured growing trypanosomes. Second, the concentrations of five glycolytic enzymes (HXK, PFK, phosphoglycerate mutase, enolase, and PYK) in trypanosomes were changed by RNA interference. The effects of the knockdown of these enzymes on the growth, activities, and levels of various enzymes and glycolytic flux were studied and compared with model predictions. Data thus obtained support the conclusion from the in silico analysis that HXK, PFK, and PYK are in excess, albeit less than predicted. Interestingly, depletion of PFK and enolase had an effect on the activity (but not, or to a lesser extent, expression) of some other glycolytic enzymes. Enzymes located both in the glycosomes (the peroxisome-like organelles harboring the first seven enzymes of the glycolytic pathway of trypanosomes) and in the cytosol were affected. These data suggest the existence of novel regulatory mechanisms operating in trypanosome glycolysis.
The original paper reference is cited below:
Experimental and in silico analyses of glycolytic flux control in bloodstream form Trypanosoma brucei, Marie-Astrid Albert, Jurgen R. Haanstra, Veronique Hannaert, Joris Van Roy, Fred R. Opperdoes, Barbara M. Bakker, and Paul A. M. Michels, 2005, Journal of Biological Chemistry, volume 280, 28306-28315. PubMed ID: 15955817

Component environment
  values: total_volume = 5.7 ul per mg
  glycosomal_volume = total_volume * 0.043
  cytosolic_volume = total_volume * 0.957
Component cytosolic_species
  values: pyruvate_cyt = 10 mM, adp_cyt = 1.31652 mM, atp_cyt = 0.341739 mM, phosphoenolpyruvate_cyt = 0 mM, twophosphoglycerate_cyt = 0 mM, amp_cyt = 2.24174 mM, threephosphoglycerate_cyt = 0 mM, dihydroxyacetonephosphate_cyt = 2.23135 mM, glycerol3phosphate_cyt = 2.76865 mM
  d(pyruvate_cyt)/dtime = (-1) * v_PT / cytosolic_volume + 1 * v_PK / cytosolic_volume
  d(adp_cyt)/dtime = (-1) * v_PK / cytosolic_volume + 1 * v_AU / cytosolic_volume + 2 * v_AKc / cytosolic_volume
  d(atp_cyt)/dtime = 1 * v_PK / cytosolic_volume - 1 * v_AU / cytosolic_volume - 1 * v_AKc / cytosolic_volume
  d(phosphoenolpyruvate_cyt)/dtime = (-1) * v_PK / cytosolic_volume + 1 * v_ENO / cytosolic_volume
  d(twophosphoglycerate_cyt)/dtime = 1 * v_PGM / cytosolic_volume - 1 * v_ENO / cytosolic_volume
  d(amp_cyt)/dtime = (-1) * v_AKc / cytosolic_volume
  d(threephosphoglycerate_cyt)/dtime = (-1) * v_PGM / cytosolic_volume + 1 * v_PGT / cytosolic_volume
  d(dihydroxyacetonephosphate_cyt)/dtime = (-1) * v_ANTI / cytosolic_volume + 1 * v_GPO / cytosolic_volume
  d(glycerol3phosphate_cyt)/dtime = 1 * v_ANTI / cytosolic_volume - 1 * v_GPO / cytosolic_volume
Component glycosomal_species
  values: glucose_gly = 0 mM, atp_gly = 0.240502 mM, adp_gly = 1.519 mM, amp_gly = 4.2405 mM, glucose6phosphate_gly = 0.5 mM, fructose6phosphate_gly = 0.5 mM, fructose16bisphosphate_gly = 10 mM, dihydroxyacetonephosphate_gly = 8.47911 mM, glyceraldehyde3phosphate_gly = 2.5 mM, nad_gly = 2 mM, nadh_gly = 2 mM, bisphosphoglycerate_gly = 0.5 mM, glycerol3phosphate_gly = 10.5209 mM, threephosphoglycerate_gly = 0 mM, glycerol_gly = 0 mM
  d(glucose_gly)/dtime = 1 * v_GT / glycosomal_volume - 1 * v_HK / glycosomal_volume
  d(atp_gly)/dtime = (-1) * v_HK / glycosomal_volume - 1 * v_PFK / glycosomal_volume + 1 * v_PGK / glycosomal_volume + 1 * v_GK / glycosomal_volume - 1 * v_AKg / glycosomal_volume
  d(adp_gly)/dtime = 1 * v_HK / glycosomal_volume + 1 * v_PFK / glycosomal_volume - 1 * v_PGK / glycosomal_volume - 1 * v_GK / glycosomal_volume + 2 * v_AKg / glycosomal_volume
  d(amp_gly)/dtime = (-1) * v_AKg / glycosomal_volume
  d(glucose6phosphate_gly)/dtime = 1 * v_HK / glycosomal_volume - 1 * v_PGI / glycosomal_volume
  d(fructose6phosphate_gly)/dtime = 1 * v_PGI / glycosomal_volume - 1 * v_PFK / glycosomal_volume
  d(fructose16bisphosphate_gly)/dtime = 1 * v_PFK / glycosomal_volume - 1 * v_ALD / glycosomal_volume
  d(dihydroxyacetonephosphate_gly)/dtime = 1 * v_ALD / glycosomal_volume - 1 * v_TPI / glycosomal_volume - 1 * v_GPDH / glycosomal_volume + 1 * v_ANTI / glycosomal_volume
  d(glyceraldehyde3phosphate_gly)/dtime = 1 * v_ALD / glycosomal_volume - 1 * v_GAPDH / glycosomal_volume + 1 * v_TPI / glycosomal_volume
  d(nad_gly)/dtime = (-1) * v_GAPDH / glycosomal_volume + 1 * v_GPDH / glycosomal_volume
  d(nadh_gly)/dtime = 1 * v_GAPDH / glycosomal_volume - 1 * v_GPDH / glycosomal_volume
  d(bisphosphoglycerate_gly)/dtime = 1 * v_GAPDH / glycosomal_volume - 1 * v_PGK / glycosomal_volume
  d(glycerol3phosphate_gly)/dtime = 1 * v_GPDH / glycosomal_volume - 1 * v_GK / glycosomal_volume - 1 * v_ANTI / glycosomal_volume
  d(threephosphoglycerate_gly)/dtime = 1 * v_PGK / glycosomal_volume - 1 * v_PGT / glycosomal_volume
  d(glycerol_gly)/dtime = 1 * v_GK / glycosomal_volume - 1 * v_GlyT / glycosomal_volume
Component extracellular_species
  values: glucose_external = 5 mM, pyruvate_ext = 0 mM, glycerol_ext = 0 mM
  d(glycerol_ext)/dtime = 0
  d(glucose_external)/dtime = 0
  d(pyruvate_ext)/dtime = 0
Component v_GT
  values: Vmax_v1 = 108.9 rate, KGlc = 1 mM, Alpha_v1 = 0.75
  v_GT = Vmax_v1 * (glucose_external - glucose_gly) / (KGlc + glucose_external + glucose_gly + Alpha_v1 * glucose_external * glucose_gly / KGlc)
Component v_HK
  values: Vmax_v2 = 1929 rate, KGlcInt_v2 = 0.1 mM, KATPg_v2 = 0.116 mM, KADPg_v2 = 0.126 mM, KGlc6P_v2 = 12 mM
  v_HK = Vmax_v2 * glucose_gly / KGlcInt_v2 * atp_gly / KATPg_v2 / ((1 + atp_gly / KATPg_v2 + adp_gly / KADPg_v2) * (1 + glucose_gly / KGlcInt_v2 + glucose6phosphate_gly / KGlc6P_v2))
Component v_PGI
  values: Kms_vPGI = 0.4 mM, Kmp_vPGI = 0.12 mM, Vf_vPGI = 1305 rate, Vr_vPGI = 1305 rate
  v_PGI = (Vf_vPGI * glucose6phosphate_gly / Kms_vPGI - Vr_vPGI * fructose6phosphate_gly / Kmp_vPGI) / (1 + glucose6phosphate_gly / Kms_vPGI + fructose6phosphate_gly / Kmp_vPGI)
Component v_PFK
  values: Vmax_v4 = 1708 rate, Ki1Fru16BP_v4 = 15.8 mM, KFru6P_v4 = 0.82 mM, KATPg_v4 = 0.026 mM, Ki2Fru16BP_v4 = 10.7 mM
  v_PFK = Vmax_v4 * Ki1Fru16BP_v4 / (Ki1Fru16BP_v4 + fructose16bisphosphate_gly) * fructose6phosphate_gly / KFru6P_v4 * atp_gly / KATPg_v4 / ((1 + fructose6phosphate_gly / KFru6P_v4 + fructose16bisphosphate_gly / Ki2Fru16BP_v4) * (1 + atp_gly / KATPg_v4))
Component v_ALD
  values: Vmax_v5 = 560 rate, Keq_v5 = 0.069 mM, r_v5 = 1.19, KGAP_v5 = 0.067 mM, KGAPi_v5 = 0.098 mM
  v_ALD = Vmax_v5 * (fructose16bisphosphate_gly - glyceraldehyde3phosphate_gly * dihydroxyacetonephosphate_gly / Keq_v5) / (0.009 * (1 + atp_gly / 0.68 + adp_gly / 1.51 + amp_gly / 3.65) + fructose16bisphosphate_gly + glyceraldehyde3phosphate_gly * 0.015 * (1 + atp_gly / 0.68 + adp_gly / 1.51 + amp_gly / 3.65) / Keq_v5 * 1 / r_v5 + dihydroxyacetonephosphate_gly * KGAP_v5 / Keq_v5 * 1 / r_v5 + fructose16bisphosphate_gly * glyceraldehyde3phosphate_gly / KGAPi_v5 + glyceraldehyde3phosphate_gly * dihydroxyacetonephosphate_gly / Keq_v5 * 1 / r_v5)
Component v_TPI
  values: Kms_vTPI = 1.2 mM, Kmp_vTPI = 0.25 mM, Vf_vTPI = 999.3 rate, Vr_vTPI = 5696.01 rate
  v_TPI = (Vf_vTPI * dihydroxyacetonephosphate_gly / Kms_vTPI - Vr_vTPI * glyceraldehyde3phosphate_gly / Kmp_vTPI) / (1 + dihydroxyacetonephosphate_gly / Kms_vTPI + glyceraldehyde3phosphate_gly / Kmp_vTPI)
Component v_GAPDH
  values: Vmax_v7 = 720.9 rate, KGAP_v7 = 0.15 mM, KNAD_v7 = 0.45 mM, r_v7 = 0.67, KBPGA13_v7 = 0.1 mM, KNADH_v7 = 0.02 mM
  v_GAPDH = Vmax_v7 * (glyceraldehyde3phosphate_gly / KGAP_v7 * nad_gly / KNAD_v7 - r_v7 * bisphosphoglycerate_gly / KBPGA13_v7 * nadh_gly / KNADH_v7) / ((1 + glyceraldehyde3phosphate_gly / KGAP_v7 + bisphosphoglycerate_gly / KBPGA13_v7) * (1 + nad_gly / KNAD_v7 + nadh_gly / KNADH_v7))
Component v_GPDH
  values: Vmax_v8 = 465 rate, KDHAPg_v8 = 0.1 mM, KNADH_v8 = 0.01 mM, r_v8 = 0.28, KNAD_v8 = 0.4 mM, KGly3Pg_v8 = 2 mM
  v_GPDH = Vmax_v8 * (dihydroxyacetonephosphate_gly / KDHAPg_v8 * nadh_gly / KNADH_v8 - r_v8 * nad_gly / KNAD_v8 * glycerol3phosphate_gly / KGly3Pg_v8) / ((1 + dihydroxyacetonephosphate_gly / KDHAPg_v8 + glycerol3phosphate_gly / KGly3Pg_v8) * (1 + nadh_gly / KNADH_v8 + nad_gly / KNAD_v8))
Component v_GPO
  values: Km_GPO = 1.7 mM, V_GPO_0 = 368 rate
  v_GPO = V_GPO_0 * glycerol3phosphate_cyt / Km_GPO / (1 + glycerol3phosphate_cyt / Km_GPO)
Component v_PT
  values: Km_PT = 1.96 mM, V_PT_0 = 200 rate
  v_PT = V_PT_0 * pyruvate_cyt / (Km_PT + pyruvate_cyt)
Component v_PGK
  values: Vmax_v11 = 2862 rate, KBPGA13_v11 = 0.003 mM, KADPg_v11 = 0.1 mM, r_v11 = 0.47, KPGA3_v11 = 1.62 mM, KATPg_v11 = 0.29 mM
  v_PGK = Vmax_v11 * (bisphosphoglycerate_gly / KBPGA13_v11 * adp_gly / KADPg_v11 - r_v11 * threephosphoglycerate_gly / KPGA3_v11 * atp_gly / KATPg_v11) / ((1 + bisphosphoglycerate_gly / KBPGA13_v11 + threephosphoglycerate_gly / KPGA3_v11) * (1 + adp_gly / KADPg_v11 + atp_gly / KATPg_v11))
Component v_PK
  values: Vmax_v12 = 1020 rate, PK_n = 2.5, KADP_v12 = 0.114 mM
  v_PK = Vmax_v12 * (phosphoenolpyruvate_cyt / (0.34 * (1 + atp_cyt / 0.57 + adp_cyt / 0.64)))^PK_n * adp_cyt / KADP_v12 / ((1 + (phosphoenolpyruvate_cyt / (0.34 * (1 + atp_cyt / 0.57 + adp_cyt / 0.64)))^PK_n) * (1 + adp_cyt / KADP_v12))
Component v_AU
  values: k_vAU = 50 rate
  v_AU = k_vAU * atp_cyt / adp_cyt
Component v_GK
  values: Vmax_v14 = 200 rate, KGly3Pg_v14 = 3.83 mM, KADPg_v14 = 0.56 mM, r_v14 = 60.86, KGlycerol_v14 = 0.44 mM, KATPg_v14 = 0.24 mM
  v_GK = Vmax_v14 * (glycerol3phosphate_gly / KGly3Pg_v14 * adp_gly / KADPg_v14 - r_v14 * glycerol_gly / KGlycerol_v14 * atp_gly / KATPg_v14) / ((1 + glycerol3phosphate_gly / KGly3Pg_v14 + glycerol_gly / KGlycerol_v14) * (1 + adp_gly / KADPg_v14 + atp_gly / KATPg_v14))
Component v_PGM
  values: Kms_vPGM = 0.27 mM, Kmp_vPGM = 0.11 mM, Vf_vPGM = 225 rate, Vr_vPGM = 495 rate
  v_PGM = (Vf_vPGM * threephosphoglycerate_cyt / Kms_vPGM - Vr_vPGM * twophosphoglycerate_cyt / Kmp_vPGM) / (1 + threephosphoglycerate_cyt / Kms_vPGM + twophosphoglycerate_cyt / Kmp_vPGM)
Component v_ENO
  values: Kms_vENO = 0.054 mM, Kmp_vENO = 0.24 mM, Vf_vENO = 598 rate, Vr_vENO = 394.68 rate
  v_ENO = (Vf_vENO * twophosphoglycerate_cyt / Kms_vENO - Vr_vENO * phosphoenolpyruvate_cyt / Kmp_vENO) / (1 + twophosphoglycerate_cyt / Kms_vENO + phosphoenolpyruvate_cyt / Kmp_vENO)
Component v_AKc
  values: k_vAKc = 1e+06 nanomole per mM2 per minute per mg, keqakc = 0.442
  v_AKc = k_vAKc * (atp_cyt * amp_cyt - keqakc * adp_cyt * adp_cyt)
Component v_AKg
  values: k_vAKg = 1e+06 nanomole per mM2 per minute per mg, keqakg = 0.442
  v_AKg = k_vAKg * (atp_gly * amp_gly - keqakg * adp_gly * adp_gly)
Component v_PGT
  values: k1_vPGT = 1e+06 ul per mg per minute, k2_vPGT = 1e+06 ul per mg per minute
  v_PGT = k1_vPGT * threephosphoglycerate_gly - k2_vPGT * threephosphoglycerate_cyt
Component v_ANTI
  values: k1 = 1e+06 ul per mg per mM per minute, k2 = 1e+06 ul per mg per mM per minute
  v_ANTI = k1 * glycerol3phosphate_gly * dihydroxyacetonephosphate_cyt - k2 * glycerol3phosphate_cyt * dihydroxyacetonephosphate_gly
Component v_GlyT
  values: k1 = 1e+06 ul per mg per minute, k2 = 1e+06 ul per mg per minute
  v_GlyT = k1 * glycerol_gly - k2 * glycerol_ext